Representative lncRNA–miRNA–mRNA axes driving TM fibrosis and senescence
Epigenetics of glaucoma in the trabecular meshwork. Zhihao Liu, et al. Clin Epigenetics. 2026;18(NA). PMC12837036, F4

Representative lncRNA–miRNA–mRNA axes driving TM fibrosis and senescence. The representative lncRNA–miRNA–mRNA (ceRNA) axes involved in the remodeling of the TM in glaucoma are depicted as follows: In the upper panel, oxidative stress leads to the upregulation of lncRNA GAS5, which acts as a sponge for miR-29b-3p (resulting in decreased levels of miR-29b-3p). This interaction releases STAT3 from miRNA-mediated repression, thereby enhancing STAT3 activity and promoting apoptosis in TM cells as well as ECM deposition. In the middle panel, lncRNA RP11-820 sequesters miR-3178 (resulting in decreased levels of miR-3178), which in turn upregulates MYOD1 and STAT3, leading to the induction of ECM-related genes such as COL1A1 and fibronectin. In the lower panel, lncRNA ANRIL sponges miR-7 (resulting in decreased levels of miR-7), thereby enhancing mTOR and MEK–ERK signaling pathways, which contribute to the senescence of TMCs, particularly in cases of steroid-induced glaucoma. Collectively, these axes demonstrate how lncRNA-driven ceRNA networks integrate fibrotic and senescent signals within the glaucomatous TM

Automatic matches of the figure's words to Homo sapiens gene names (unchecked): GAS5, STAT3, MYOD1, COL1A1, MTOR
